# kinesin family member 1
KEGG ortholog K10392
Symbol: KIF1

Pathways:
Motor proteins (map04814)

Diseases:
Neuroblastoma (H00043)
Charcot-Marie-Tooth disease (H00264)
Hereditary sensory and autonomic neuropathy (H00265)
Hereditary spastic paraplegia (H00266)
Autosomal dominant intellectual developmental disorder (H00773)
Spastic ataxia (H01351)
Malignant paraganglioma (H01510)
NESCAV syndrome (H03020)

Functional classification:
KEGG Orthology (KO) > Brite Hierarchies > Protein families: signaling and cellular processes > Cytoskeleton proteins
Cytoskeleton proteins > Eukaryotic cytoskeleton proteins > Microtubules > Tubulin-binding proteins > Kinesins

Genes in model organisms:
Homo sapiens (human): KIF1C, KIF1B, KIF1A
Mus musculus (house mouse): Kif1a, Kif1b, Kif1c
Drosophila melanogaster (fruit fly): unc-104
Caenorhabditis elegans (nematode): unc-104
Rattus norvegicus (rat): Kif1c, Kif1b, Kif1a
Danio rerio (zebrafish): kif1aa, kif1b, si:ch73-375g18.1, kif1ab, kif1ca

Cross-references:
GO: 0003777

References:
Schlisio S et al. The kinesin KIF1Bbeta acts downstream from EglN3 to induce apoptosis and is a potential 1p36 tumor suppressor. Genes Dev 22:884-93 (2008) doi:10.1101/gad.1648608
Dorner C et al. Characterization of KIF1C, a new kinesin-like protein involved in vesicle transport from the Golgi apparatus to the endoplasmic reticulum. J Biol Chem 273:20267-75 (1998) PMID:9685376
